Curated chemical-gene interactions, Comparative Toxicogenomics Database
Organism: Homo sapiens

The compound results in increased expression of mRNA:
- CCNA1, CCNE2, CDC25A, CDC25C, CDK1, E2F1, E2F2, E2F7, E2F8, FOXM1, INS, MAFA, NKX6-1, PDX1 (PMID 25751815)

The compound results in increased expression of protein:
- CCNA1, CCNE2, CDK1, E2F1, E2F2, FOXM1, MAFA, MYC, NKX6-1, PDX1 (PMID 25751815)

The compound affects the localization of protein:
- NFATC1, NFATC2, NFATC3, NFATC4 (PMID 25751815)

The compound results in decreased expression of mRNA:
- CDKN1C, CDKN2A, CDKN2B (PMID 25751815)

The compound results in decreased activity of protein:
- CYP1A1 (PMID 22001777)
- DYRK1A (PMID 21573099)
- MAOA (PMID 28302559)

The compound results in decreased expression of protein:
- CDKN1C, CDKN2A (PMID 25751815)

The compound results in decreased stability of protein:
- CYP1A1 (PMID 22001777)

The compound binds to protein:
- DYRK1A (PMID 25751815)

Interactions in context:
- the compound affects the reaction [Epinephrine results in increased activity of ADRB1 protein] (PMID 30155694)
- the compound inhibits the reaction [Epinephrine results in increased activity of ADRB2 protein] (PMID 30155694)
- the compound promotes the reaction [Erlotinib Hydrochloride results in increased expression of BCL2L11 protein] (PMID 30171258)
- benzyloxycarbonylleucyl-leucyl-leucine aldehyde inhibits the reaction [the compound results in decreased stability of CYP1A1 protein] (PMID 22001777)
- the compound inhibits the reaction [Tetrachlorodibenzodioxin results in increased expression of CYP1A1 mRNA] (PMID 22001777)
- the compound inhibits the reaction [Tetrachlorodibenzodioxin results in increased expression of CYP1A1 protein] (PMID 22001777)
- the compound inhibits the reaction [DYRK1A protein results in increased phosphorylation of MAPT protein] (PMID 21573099)
- the compound promotes the reaction [Erlotinib Hydrochloride results in increased cleavage of PARP1 protein] (PMID 30171258)

Effects on cell and tissue processes:
- the compound results in increased apoptotic process, in Lung, Cell Line, Tumor (PMID 30171258)
- the compound analog results in increased cell death, in MCF-7 Cells (PMID 22560901)
- 5-(4-ethylbenzylidene)-2-thioxothiazolidin-4-one inhibits the reaction [the compound results in increased cell population proliferation], in Insulin-Secreting Cells (PMID 25751815)
- DYRK1A protein inhibits the reaction [the compound results in increased cell population proliferation], in Insulin-Secreting Cells (PMID 25751815)
- the compound analog results in decreased cell population proliferation, in MCF-7 Cells (PMID 22560901)
- the compound results in increased cell population proliferation, in Insulin-Secreting Cells, Cells, Cultured (PMID 26953159)
- the compound results in increased cell population proliferation, in Insulin-Secreting Cells (PMID 25751815)
- the compound results in increased cell population proliferation, in Pancreas, Insulin-Secreting Cells (PMID 25751815)
- MYC protein affects the reaction [the compound results in increased cell population proliferation], in Insulin-Secreting Cells (PMID 25751815)
- Tacrolimus inhibits the reaction [the compound results in increased cell population proliferation], in Insulin-Secreting Cells, Cells, Cultured (PMID 26953159)
- Tacrolimus inhibits the reaction [the compound results in increased cell population proliferation], in Insulin-Secreting Cells (PMID 25751815)
- VIVIT peptide inhibits the reaction [the compound results in increased cell population proliferation], in Insulin-Secreting Cells (PMID 25751815)
- the compound promotes the reaction [Erlotinib Hydrochloride results in decreased cellular metabolic process], in Lung, Cell Line, Tumor (PMID 30171258)
- the compound results in decreased cellular metabolic process, in Lung, Cell Line, Tumor (PMID 30171258)

Compound: Harmine (MeSH D006247)
